methacrylaldehyde (part 8 of 27)
Homo sapiens, Comparative Toxicogenomics Database, MeSH C039175

- [Air Pollutants results in increased abundance of [Acrolein co-treated with methacrylaldehyde co-treated with alpha-pinene co-treated with Ozone]] which results in decreased expression of and results in increased oxidation of EIF4A2 mRNA (PMID 32699268)
- [Acrolein co-treated with methacrylaldehyde co-treated with alpha-pinene co-treated with Ozone] results in increased oxidation of EIF4EBP1 mRNA (PMID 32699268)
- [Air Pollutants results in increased abundance of [Acrolein co-treated with methacrylaldehyde co-treated with alpha-pinene co-treated with Ozone]] which results in increased oxidation of EIF4EBP1 mRNA (PMID 32699268)
- [Acrolein co-treated with methacrylaldehyde co-treated with alpha-pinene co-treated with Ozone] results in decreased expression of and results in increased oxidation of EIF4G1 mRNA (PMID 32699268)
- [Air Pollutants results in increased abundance of [Acrolein co-treated with methacrylaldehyde co-treated with alpha-pinene co-treated with Ozone]] which results in decreased expression of and results in increased oxidation of EIF4G1 mRNA (PMID 32699268)
- [Acrolein co-treated with methacrylaldehyde co-treated with alpha-pinene co-treated with Ozone] results in decreased expression of EIF4G2 mRNA (PMID 32699268)
- [Acrolein co-treated with methacrylaldehyde co-treated with Ozone] results in increased oxidation of EIF4G2 mRNA (PMID 32845096)
- [Air Pollutants results in increased abundance of [Acrolein co-treated with methacrylaldehyde co-treated with alpha-pinene co-treated with Ozone]] which results in decreased expression of EIF4G2 mRNA (PMID 32699268)
- [Acrolein co-treated with methacrylaldehyde co-treated with alpha-pinene co-treated with Ozone] results in increased oxidation of EIF5B mRNA (PMID 32699268)
- [Air Pollutants results in increased abundance of [Acrolein co-treated with methacrylaldehyde co-treated with alpha-pinene co-treated with Ozone]] which results in increased oxidation of EIF5B mRNA (PMID 32699268)
- [Acrolein co-treated with methacrylaldehyde co-treated with alpha-pinene co-treated with Ozone] results in increased oxidation of EIPR1 mRNA (PMID 32699268)
- [Air Pollutants results in increased abundance of [Acrolein co-treated with methacrylaldehyde co-treated with alpha-pinene co-treated with Ozone]] which results in increased oxidation of EIPR1 mRNA (PMID 32699268)
- [Acrolein co-treated with methacrylaldehyde co-treated with alpha-pinene co-treated with Ozone] results in increased oxidation of ELAC2 mRNA (PMID 32699268)
- [Air Pollutants results in increased abundance of [Acrolein co-treated with methacrylaldehyde co-treated with alpha-pinene co-treated with Ozone]] which results in increased oxidation of ELAC2 mRNA (PMID 32699268)
- [Acrolein co-treated with methacrylaldehyde co-treated with alpha-pinene co-treated with Ozone] results in increased expression of and results in increased oxidation of ELF2 mRNA (PMID 32699268)
- [Air Pollutants results in increased abundance of [Acrolein co-treated with methacrylaldehyde co-treated with alpha-pinene co-treated with Ozone]] which results in increased expression of and results in increased oxidation of ELF2 mRNA (PMID 32699268)
- [Acrolein co-treated with methacrylaldehyde co-treated with alpha-pinene co-treated with Ozone] results in increased expression of ELOC mRNA (PMID 32699268)
- [Air Pollutants results in increased abundance of [Acrolein co-treated with methacrylaldehyde co-treated with alpha-pinene co-treated with Ozone]] which results in increased expression of ELOC mRNA (PMID 32699268)
- [Acrolein co-treated with methacrylaldehyde co-treated with alpha-pinene co-treated with Ozone] results in increased expression of ELOVL1 mRNA (PMID 32699268)
- [Air Pollutants results in increased abundance of [Acrolein co-treated with methacrylaldehyde co-treated with alpha-pinene co-treated with Ozone]] which results in increased expression of ELOVL1 mRNA (PMID 32699268)
- [Acrolein co-treated with methacrylaldehyde co-treated with alpha-pinene co-treated with Ozone] results in increased oxidation of ELP3 mRNA (PMID 32699268)
- [Acrolein co-treated with methacrylaldehyde co-treated with Ozone] results in increased oxidation of ELP3 mRNA (PMID 32845096)
- [Air Pollutants results in increased abundance of [Acrolein co-treated with methacrylaldehyde co-treated with alpha-pinene co-treated with Ozone]] which results in increased oxidation of ELP3 mRNA (PMID 32699268)
- [Acrolein co-treated with methacrylaldehyde co-treated with alpha-pinene co-treated with Ozone] results in increased expression of ELP4 mRNA (PMID 32699268)
- [Air Pollutants results in increased abundance of [Acrolein co-treated with methacrylaldehyde co-treated with alpha-pinene co-treated with Ozone]] which results in increased expression of ELP4 mRNA (PMID 32699268)
- [Acrolein co-treated with methacrylaldehyde co-treated with alpha-pinene co-treated with Ozone] results in increased expression of and results in increased oxidation of ELP5 mRNA (PMID 32699268)
- [Air Pollutants results in increased abundance of [Acrolein co-treated with methacrylaldehyde co-treated with alpha-pinene co-treated with Ozone]] which results in increased expression of and results in increased oxidation of ELP5 mRNA (PMID 32699268)
- [Acrolein co-treated with methacrylaldehyde co-treated with alpha-pinene co-treated with Ozone] results in decreased expression of EML1 mRNA (PMID 32699268)
- [Acrolein co-treated with methacrylaldehyde co-treated with Ozone] results in decreased expression of EML1 mRNA (PMID 32845096)
- [Air Pollutants results in increased abundance of [Acrolein co-treated with methacrylaldehyde co-treated with alpha-pinene co-treated with Ozone]] which results in decreased expression of EML1 mRNA (PMID 32699268)
- [Acrolein co-treated with methacrylaldehyde co-treated with alpha-pinene co-treated with Ozone] results in decreased expression of ENC1 mRNA (PMID 32699268)
- [Air Pollutants results in increased abundance of [Acrolein co-treated with methacrylaldehyde co-treated with alpha-pinene co-treated with Ozone]] which results in decreased expression of ENC1 mRNA (PMID 32699268)
- [Acrolein co-treated with methacrylaldehyde co-treated with alpha-pinene co-treated with Ozone] affects the expression of ENOSF1 mRNA (PMID 32699268)
- [Acrolein co-treated with methacrylaldehyde co-treated with Ozone] results in increased expression of ENOSF1 mRNA (PMID 32845096)
- [Air Pollutants results in increased abundance of [Acrolein co-treated with methacrylaldehyde co-treated with alpha-pinene co-treated with Ozone]] which affects the expression of ENOSF1 mRNA (PMID 32699268)
- [Acrolein co-treated with methacrylaldehyde co-treated with alpha-pinene co-treated with Ozone] results in increased expression of EOGT mRNA (PMID 32699268)
- [Air Pollutants results in increased abundance of [Acrolein co-treated with methacrylaldehyde co-treated with alpha-pinene co-treated with Ozone]] which results in increased expression of EOGT mRNA (PMID 32699268)
- [Acrolein co-treated with methacrylaldehyde co-treated with alpha-pinene co-treated with Ozone] results in increased expression of EP400 mRNA (PMID 32699268)
- [Acrolein co-treated with methacrylaldehyde co-treated with Ozone] results in increased expression of EP400 mRNA (PMID 32845096)
- [Air Pollutants results in increased abundance of [Acrolein co-treated with methacrylaldehyde co-treated with alpha-pinene co-treated with Ozone]] which results in increased expression of EP400 mRNA (PMID 32699268)
- [Acrolein co-treated with methacrylaldehyde co-treated with alpha-pinene co-treated with Ozone] results in increased expression of EPB41L1 mRNA (PMID 32699268)
- [Air Pollutants results in increased abundance of [Acrolein co-treated with methacrylaldehyde co-treated with alpha-pinene co-treated with Ozone]] which results in increased expression of EPB41L1 mRNA (PMID 32699268)
- [Acrolein co-treated with methacrylaldehyde co-treated with alpha-pinene co-treated with Ozone] results in increased oxidation of EPPK1 mRNA (PMID 32699268)
- [Air Pollutants results in increased abundance of [Acrolein co-treated with methacrylaldehyde co-treated with alpha-pinene co-treated with Ozone]] which results in increased oxidation of EPPK1 mRNA (PMID 32699268)
- [Acrolein co-treated with methacrylaldehyde co-treated with alpha-pinene co-treated with Ozone] affects the expression of and affects the oxidation of EPS15L1 mRNA (PMID 32699268)
- [Air Pollutants results in increased abundance of [Acrolein co-treated with methacrylaldehyde co-treated with alpha-pinene co-treated with Ozone]] which affects the expression of and affects the oxidation of EPS15L1 mRNA (PMID 32699268)
- [Acrolein co-treated with methacrylaldehyde co-treated with alpha-pinene co-treated with Ozone] results in decreased expression of and results in increased oxidation of EPS8 mRNA (PMID 32699268)
- [Air Pollutants results in increased abundance of [Acrolein co-treated with methacrylaldehyde co-treated with alpha-pinene co-treated with Ozone]] which results in decreased expression of and results in increased oxidation of EPS8 mRNA (PMID 32699268)
- [Acrolein co-treated with methacrylaldehyde co-treated with alpha-pinene co-treated with Ozone] results in increased oxidation of EPS8L1 mRNA (PMID 32699268)
- [Air Pollutants results in increased abundance of [Acrolein co-treated with methacrylaldehyde co-treated with alpha-pinene co-treated with Ozone]] which results in increased oxidation of EPS8L1 mRNA (PMID 32699268)
- [Acrolein co-treated with methacrylaldehyde co-treated with alpha-pinene co-treated with Ozone] results in increased oxidation of EPS8L2 mRNA (PMID 32699268)
- [Air Pollutants results in increased abundance of [Acrolein co-treated with methacrylaldehyde co-treated with alpha-pinene co-treated with Ozone]] which results in increased oxidation of EPS8L2 mRNA (PMID 32699268)
- [Acrolein co-treated with methacrylaldehyde co-treated with alpha-pinene co-treated with Ozone] results in increased oxidation of ERBB2 mRNA (PMID 32699268)
- [Air Pollutants results in increased abundance of [Acrolein co-treated with methacrylaldehyde co-treated with alpha-pinene co-treated with Ozone]] which results in increased oxidation of ERBB2 mRNA (PMID 32699268)
- [Acrolein co-treated with methacrylaldehyde co-treated with alpha-pinene co-treated with Ozone] results in decreased expression of ERC1 mRNA (PMID 32699268)
- [Air Pollutants results in increased abundance of [Acrolein co-treated with methacrylaldehyde co-treated with alpha-pinene co-treated with Ozone]] which results in decreased expression of ERC1 mRNA (PMID 32699268)
- [Acrolein co-treated with methacrylaldehyde co-treated with alpha-pinene co-treated with Ozone] results in increased oxidation of ERCC1 mRNA (PMID 32699268)
- [Air Pollutants results in increased abundance of [Acrolein co-treated with methacrylaldehyde co-treated with alpha-pinene co-treated with Ozone]] which results in increased oxidation of ERCC1 mRNA (PMID 32699268)
- [Acrolein co-treated with methacrylaldehyde co-treated with alpha-pinene co-treated with Ozone] results in increased expression of ERCC2 mRNA (PMID 32699268)
- [Air Pollutants results in increased abundance of [Acrolein co-treated with methacrylaldehyde co-treated with alpha-pinene co-treated with Ozone]] which results in increased expression of ERCC2 mRNA (PMID 32699268)
- [Acrolein co-treated with methacrylaldehyde co-treated with alpha-pinene co-treated with Ozone] results in increased oxidation of ERCC6 mRNA (PMID 32699268)
- [Air Pollutants results in increased abundance of [Acrolein co-treated with methacrylaldehyde co-treated with alpha-pinene co-treated with Ozone]] which results in increased oxidation of ERCC6 mRNA (PMID 32699268)
- [Acrolein co-treated with methacrylaldehyde co-treated with alpha-pinene co-treated with Ozone] results in decreased expression of EREG mRNA (PMID 32699268)
- [Air Pollutants results in increased abundance of [Acrolein co-treated with methacrylaldehyde co-treated with alpha-pinene co-treated with Ozone]] which results in decreased expression of EREG mRNA (PMID 32699268)
- [Acrolein co-treated with methacrylaldehyde co-treated with alpha-pinene co-treated with Ozone] results in increased oxidation of ERLEC1 mRNA (PMID 32699268)
- [Air Pollutants results in increased abundance of [Acrolein co-treated with methacrylaldehyde co-treated with alpha-pinene co-treated with Ozone]] which results in increased oxidation of ERLEC1 mRNA (PMID 32699268)
- [Acrolein co-treated with methacrylaldehyde co-treated with alpha-pinene co-treated with Ozone] results in increased oxidation of ESYT2 mRNA (PMID 32699268)
- [Air Pollutants results in increased abundance of [Acrolein co-treated with methacrylaldehyde co-treated with alpha-pinene co-treated with Ozone]] which results in increased oxidation of ESYT2 mRNA (PMID 32699268)
- [Acrolein co-treated with methacrylaldehyde co-treated with alpha-pinene co-treated with Ozone] results in increased expression of ETFA mRNA (PMID 32699268)
- [Air Pollutants results in increased abundance of [Acrolein co-treated with methacrylaldehyde co-treated with alpha-pinene co-treated with Ozone]] which results in increased expression of ETFA mRNA (PMID 32699268)
- [Acrolein co-treated with methacrylaldehyde co-treated with Ozone] results in increased expression of ETS2 mRNA (PMID 32845096)
- [Acrolein co-treated with methacrylaldehyde co-treated with alpha-pinene co-treated with Ozone] results in increased expression of ETV1 mRNA (PMID 32699268)
- [Air Pollutants results in increased abundance of [Acrolein co-treated with methacrylaldehyde co-treated with alpha-pinene co-treated with Ozone]] which results in increased expression of ETV1 mRNA (PMID 32699268)
- [Acrolein co-treated with methacrylaldehyde co-treated with alpha-pinene co-treated with Ozone] results in increased oxidation of EVPL mRNA (PMID 32699268)
- [Air Pollutants results in increased abundance of [Acrolein co-treated with methacrylaldehyde co-treated with alpha-pinene co-treated with Ozone]] which results in increased oxidation of EVPL mRNA (PMID 32699268)
- [Acrolein co-treated with methacrylaldehyde co-treated with alpha-pinene co-treated with Ozone] results in decreased expression of EWSR1 mRNA (PMID 32699268)
- [Air Pollutants results in increased abundance of [Acrolein co-treated with methacrylaldehyde co-treated with alpha-pinene co-treated with Ozone]] which results in decreased expression of EWSR1 mRNA (PMID 32699268)
- [Acrolein co-treated with methacrylaldehyde co-treated with Ozone] results in increased oxidation of EXD2 mRNA (PMID 32845096)
- [Acrolein co-treated with methacrylaldehyde co-treated with alpha-pinene co-treated with Ozone] results in increased oxidation of EXO1 mRNA (PMID 32699268)
- [Air Pollutants results in increased abundance of [Acrolein co-treated with methacrylaldehyde co-treated with alpha-pinene co-treated with Ozone]] which results in increased oxidation of EXO1 mRNA (PMID 32699268)
- [Acrolein co-treated with methacrylaldehyde co-treated with alpha-pinene co-treated with Ozone] results in increased oxidation of EXOC3 mRNA (PMID 32699268)
- [Air Pollutants results in increased abundance of [Acrolein co-treated with methacrylaldehyde co-treated with alpha-pinene co-treated with Ozone]] which results in increased oxidation of EXOC3 mRNA (PMID 32699268)
- [Acrolein co-treated with methacrylaldehyde co-treated with alpha-pinene co-treated with Ozone] results in increased oxidation of EXOC4 mRNA (PMID 32699268)
- [Acrolein co-treated with methacrylaldehyde co-treated with Ozone] results in increased oxidation of EXOC4 mRNA (PMID 32845096)
- [Air Pollutants results in increased abundance of [Acrolein co-treated with methacrylaldehyde co-treated with alpha-pinene co-treated with Ozone]] which results in increased oxidation of EXOC4 mRNA (PMID 32699268)
- [Acrolein co-treated with methacrylaldehyde co-treated with alpha-pinene co-treated with Ozone] results in increased oxidation of EXOSC5 mRNA (PMID 32699268)
- [Air Pollutants results in increased abundance of [Acrolein co-treated with methacrylaldehyde co-treated with alpha-pinene co-treated with Ozone]] which results in increased oxidation of EXOSC5 mRNA (PMID 32699268)
- [Acrolein co-treated with methacrylaldehyde co-treated with alpha-pinene co-treated with Ozone] affects the expression of EYA1 mRNA (PMID 32699268)
- [Air Pollutants results in increased abundance of [Acrolein co-treated with methacrylaldehyde co-treated with alpha-pinene co-treated with Ozone]] which affects the expression of EYA1 mRNA (PMID 32699268)
- [Acrolein co-treated with methacrylaldehyde co-treated with alpha-pinene co-treated with Ozone] results in increased oxidation of EZR mRNA (PMID 32699268)
- [Air Pollutants results in increased abundance of [Acrolein co-treated with methacrylaldehyde co-treated with alpha-pinene co-treated with Ozone]] which results in increased oxidation of EZR mRNA (PMID 32699268)
- [Acrolein co-treated with methacrylaldehyde co-treated with alpha-pinene co-treated with Ozone] results in increased expression of F11R mRNA (PMID 32699268)
- [Acrolein co-treated with methacrylaldehyde co-treated with Ozone] results in increased expression of F11R mRNA (PMID 32845096)
- [Air Pollutants results in increased abundance of [Acrolein co-treated with methacrylaldehyde co-treated with alpha-pinene co-treated with Ozone]] which results in increased expression of F11R mRNA (PMID 32699268)
- [Acrolein co-treated with methacrylaldehyde co-treated with alpha-pinene co-treated with Ozone] results in increased oxidation of FAH mRNA (PMID 32699268)
- [Air Pollutants results in increased abundance of [Acrolein co-treated with methacrylaldehyde co-treated with alpha-pinene co-treated with Ozone]] which results in increased oxidation of FAH mRNA (PMID 32699268)
- [Acrolein co-treated with methacrylaldehyde co-treated with alpha-pinene co-treated with Ozone] results in increased expression of FAM114A1 mRNA (PMID 32699268)
- [Air Pollutants results in increased abundance of [Acrolein co-treated with methacrylaldehyde co-treated with alpha-pinene co-treated with Ozone]] which results in increased expression of FAM114A1 mRNA (PMID 32699268)
- [Acrolein co-treated with methacrylaldehyde co-treated with alpha-pinene co-treated with Ozone] results in increased oxidation of FAM133B mRNA (PMID 32699268)
- [Acrolein co-treated with methacrylaldehyde co-treated with Ozone] results in increased oxidation of FAM133B mRNA (PMID 32845096)
- [Air Pollutants results in increased abundance of [Acrolein co-treated with methacrylaldehyde co-treated with alpha-pinene co-treated with Ozone]] which results in increased oxidation of FAM133B mRNA (PMID 32699268)
- [Acrolein co-treated with methacrylaldehyde co-treated with Ozone] results in increased expression of FAM156B mRNA (PMID 32845096)
- [Acrolein co-treated with methacrylaldehyde co-treated with alpha-pinene co-treated with Ozone] results in increased expression of FAM193A mRNA (PMID 32699268)
- [Air Pollutants results in increased abundance of [Acrolein co-treated with methacrylaldehyde co-treated with alpha-pinene co-treated with Ozone]] which results in increased expression of FAM193A mRNA (PMID 32699268)
- [Acrolein co-treated with methacrylaldehyde co-treated with alpha-pinene co-treated with Ozone] results in increased oxidation of FAM216A mRNA (PMID 32699268)
- [Air Pollutants results in increased abundance of [Acrolein co-treated with methacrylaldehyde co-treated with alpha-pinene co-treated with Ozone]] which results in increased oxidation of FAM216A mRNA (PMID 32699268)
- [Acrolein co-treated with methacrylaldehyde co-treated with alpha-pinene co-treated with Ozone] results in decreased expression of FAM47E-STBD1 mRNA (PMID 32699268)
- [Air Pollutants results in increased abundance of [Acrolein co-treated with methacrylaldehyde co-treated with alpha-pinene co-treated with Ozone]] which results in decreased expression of FAM47E-STBD1 mRNA (PMID 32699268)
- [Acrolein co-treated with methacrylaldehyde co-treated with alpha-pinene co-treated with Ozone] results in increased expression of FAM50B mRNA (PMID 32699268)
- [Air Pollutants results in increased abundance of [Acrolein co-treated with methacrylaldehyde co-treated with alpha-pinene co-treated with Ozone]] which results in increased expression of FAM50B mRNA (PMID 32699268)
- [Acrolein co-treated with methacrylaldehyde co-treated with Ozone] results in decreased expression of FAM53A mRNA (PMID 32845096)
- [Acrolein co-treated with methacrylaldehyde co-treated with alpha-pinene co-treated with Ozone] results in increased expression of FAM53B mRNA (PMID 32699268)
- [Air Pollutants results in increased abundance of [Acrolein co-treated with methacrylaldehyde co-treated with alpha-pinene co-treated with Ozone]] which results in increased expression of FAM53B mRNA (PMID 32699268)
- [Acrolein co-treated with methacrylaldehyde co-treated with alpha-pinene co-treated with Ozone] results in increased oxidation of FANCD2 mRNA (PMID 32699268)
- [Air Pollutants results in increased abundance of [Acrolein co-treated with methacrylaldehyde co-treated with alpha-pinene co-treated with Ozone]] which results in increased oxidation of FANCD2 mRNA (PMID 32699268)
- [Acrolein co-treated with methacrylaldehyde co-treated with alpha-pinene co-treated with Ozone] results in increased oxidation of FARSA mRNA (PMID 32699268)
- [Acrolein co-treated with methacrylaldehyde co-treated with Ozone] results in increased oxidation of FARSA mRNA (PMID 32845096)
- [Air Pollutants results in increased abundance of [Acrolein co-treated with methacrylaldehyde co-treated with alpha-pinene co-treated with Ozone]] which results in increased oxidation of FARSA mRNA (PMID 32699268)
- [Acrolein co-treated with methacrylaldehyde co-treated with alpha-pinene co-treated with Ozone] results in increased expression of FAS mRNA (PMID 32699268)
- [Air Pollutants results in increased abundance of [Acrolein co-treated with methacrylaldehyde co-treated with alpha-pinene co-treated with Ozone]] which results in increased expression of FAS mRNA (PMID 32699268)
- [Acrolein co-treated with methacrylaldehyde co-treated with alpha-pinene co-treated with Ozone] results in increased expression of FASN mRNA (PMID 32699268)
- [Air Pollutants results in increased abundance of [Acrolein co-treated with methacrylaldehyde co-treated with alpha-pinene co-treated with Ozone]] which results in increased expression of FASN mRNA (PMID 32699268)
- [Acrolein co-treated with methacrylaldehyde co-treated with alpha-pinene co-treated with Ozone] results in increased expression of FASTK mRNA (PMID 32699268)
- [Air Pollutants results in increased abundance of [Acrolein co-treated with methacrylaldehyde co-treated with alpha-pinene co-treated with Ozone]] which results in increased expression of FASTK mRNA (PMID 32699268)
- [Acrolein co-treated with methacrylaldehyde co-treated with alpha-pinene co-treated with Ozone] results in increased oxidation of FAT1 mRNA (PMID 32699268)
- [Air Pollutants results in increased abundance of [Acrolein co-treated with methacrylaldehyde co-treated with alpha-pinene co-treated with Ozone]] which results in increased oxidation of FAT1 mRNA (PMID 32699268)
- [Acrolein co-treated with methacrylaldehyde co-treated with alpha-pinene co-treated with Ozone] results in increased oxidation of FBN2 mRNA (PMID 32699268)
- [Air Pollutants results in increased abundance of [Acrolein co-treated with methacrylaldehyde co-treated with alpha-pinene co-treated with Ozone]] which results in increased oxidation of FBN2 mRNA (PMID 32699268)
- [Acrolein co-treated with methacrylaldehyde co-treated with alpha-pinene co-treated with Ozone] results in increased oxidation of FBXL19 mRNA (PMID 32699268)
- [Air Pollutants results in increased abundance of [Acrolein co-treated with methacrylaldehyde co-treated with alpha-pinene co-treated with Ozone]] which results in increased oxidation of FBXL19 mRNA (PMID 32699268)
- [Acrolein co-treated with methacrylaldehyde co-treated with alpha-pinene co-treated with Ozone] results in decreased expression of FBXL4 mRNA (PMID 32699268)
- [Air Pollutants results in increased abundance of [Acrolein co-treated with methacrylaldehyde co-treated with alpha-pinene co-treated with Ozone]] which results in decreased expression of FBXL4 mRNA (PMID 32699268)
- [Acrolein co-treated with methacrylaldehyde co-treated with alpha-pinene co-treated with Ozone] results in increased oxidation of FBXL6 mRNA (PMID 32699268)
- [Air Pollutants results in increased abundance of [Acrolein co-treated with methacrylaldehyde co-treated with alpha-pinene co-treated with Ozone]] which results in increased oxidation of FBXL6 mRNA (PMID 32699268)
- [Acrolein co-treated with methacrylaldehyde co-treated with alpha-pinene co-treated with Ozone] results in decreased expression of and results in increased oxidation of FBXO3 mRNA (PMID 32699268)
- [Air Pollutants results in increased abundance of [Acrolein co-treated with methacrylaldehyde co-treated with alpha-pinene co-treated with Ozone]] which results in decreased expression of and results in increased oxidation of FBXO3 mRNA (PMID 32699268)
- [Acrolein co-treated with methacrylaldehyde co-treated with alpha-pinene co-treated with Ozone] results in increased oxidation of FBXO36 mRNA (PMID 32699268)
- [Air Pollutants results in increased abundance of [Acrolein co-treated with methacrylaldehyde co-treated with alpha-pinene co-treated with Ozone]] which results in increased oxidation of FBXO36 mRNA (PMID 32699268)
- [Acrolein co-treated with methacrylaldehyde co-treated with alpha-pinene co-treated with Ozone] affects the expression of and affects the oxidation of FDFT1 mRNA (PMID 32699268)
- [Acrolein co-treated with methacrylaldehyde co-treated with alpha-pinene co-treated with Ozone] results in decreased expression of FDFT1 protein (PMID 32699268)
- [Acrolein co-treated with methacrylaldehyde co-treated with Ozone] results in decreased expression of and results in increased oxidation of FDFT1 mRNA (PMID 32845096)
- [Acrolein co-treated with methacrylaldehyde co-treated with Ozone] results in decreased expression of FDFT1 protein (PMID 32845096)
- [Air Pollutants results in increased abundance of [Acrolein co-treated with methacrylaldehyde co-treated with alpha-pinene co-treated with Ozone]] which affects the expression of and affects the oxidation of FDFT1 mRNA (PMID 32699268)
- [Air Pollutants results in increased abundance of [Acrolein co-treated with methacrylaldehyde co-treated with alpha-pinene co-treated with Ozone]] which results in decreased expression of FDFT1 protein (PMID 32699268)
- [Acrolein co-treated with methacrylaldehyde co-treated with alpha-pinene co-treated with Ozone] results in decreased expression of FERMT1 mRNA (PMID 32699268)
- [Acrolein co-treated with methacrylaldehyde co-treated with Ozone] results in decreased expression of FERMT1 mRNA (PMID 32845096)
- [Air Pollutants results in increased abundance of [Acrolein co-treated with methacrylaldehyde co-treated with alpha-pinene co-treated with Ozone]] which results in decreased expression of FERMT1 mRNA (PMID 32699268)
- [Acrolein co-treated with methacrylaldehyde co-treated with alpha-pinene co-treated with Ozone] results in increased oxidation of FERMT2 mRNA (PMID 32699268)
- [Air Pollutants results in increased abundance of [Acrolein co-treated with methacrylaldehyde co-treated with alpha-pinene co-treated with Ozone]] which results in increased oxidation of FERMT2 mRNA (PMID 32699268)
- [Acrolein co-treated with methacrylaldehyde co-treated with alpha-pinene co-treated with Ozone] results in increased expression of FGD4 mRNA (PMID 32699268)
- [Air Pollutants results in increased abundance of [Acrolein co-treated with methacrylaldehyde co-treated with alpha-pinene co-treated with Ozone]] which results in increased expression of FGD4 mRNA (PMID 32699268)
- [Acrolein co-treated with methacrylaldehyde co-treated with alpha-pinene co-treated with Ozone] results in decreased expression of FGF2 mRNA (PMID 32699268)
- [Air Pollutants results in increased abundance of [Acrolein co-treated with methacrylaldehyde co-treated with alpha-pinene co-treated with Ozone]] which results in decreased expression of FGF2 mRNA (PMID 32699268)
- [Acrolein co-treated with methacrylaldehyde co-treated with alpha-pinene co-treated with Ozone] affects the expression of FGFR1 mRNA (PMID 32699268)
- [Air Pollutants results in increased abundance of [Acrolein co-treated with methacrylaldehyde co-treated with alpha-pinene co-treated with Ozone]] which affects the expression of FGFR1 mRNA (PMID 32699268)
- [Acrolein co-treated with methacrylaldehyde co-treated with alpha-pinene co-treated with Ozone] results in increased oxidation of FGFRL1 mRNA (PMID 32699268)
- [Air Pollutants results in increased abundance of [Acrolein co-treated with methacrylaldehyde co-treated with alpha-pinene co-treated with Ozone]] which results in increased oxidation of FGFRL1 mRNA (PMID 32699268)
